Transport systems of one family in the Transporter Classification Database (Holins).

GTA holin of 85 aas and 2 TMSs (Matson et al. 2005).
Example: GTA holin of Brachyspira hyodysenteriae [Spirochaetae]
Protein: B9USB3 - Hol - Brachyspira hyodysenteriae (strain ATCC 49526 / WA1) - 2 TMS

VSH-1 holin of 92 aas and 2 TMSs.
Example: Holin of Brachyspira pilosicoli [Spirochaetae]
Protein: B9US77 - Putative VSH-1 holin protein - Brachyspira pilosicoli - 2 TMS

Putative holin of 97 aas and 2 TMSs.
Example: Putative holin of Brachyspira (Serpulina) intermedia [Spirochaetae]
Protein: G0EP25 - Uncharacterized protein - Brachyspira intermedia (strain ATCC 51140 / PWS/A) - 2 TMS

Putative holin of 92 aas and 2 TMSs
Example: Putative holin of Brachyspira pilosicoli [Spirochaetae]
Protein: L0F2Z5 - Uncharacterized protein - Brachyspira pilosicoli P43/6/78 - 2 TMS

Putative holin of 142 aas and 3 TMSs
Example: Putative holin of Pseudomonas syringae [Proteobacteria]
Protein: K2SWQ8 - Uncharacterized protein - Pseudomonas syringae pv. avellanae str. ISPaVe037 - 3 TMS

Putative porin of 143 aas and 3 TMSs
Example: Putative porin of Pseudomonas putida [Proteobacteria]
Protein: F8FTA7 - Putative uncharacterized protein - Pseudomonas putida S16 - 3 TMS

Putative holin of 133 aas and 3 TMSs
Example: Putative holin of Photorhabdus temperata [Proteobacteria]
Protein: T0QME2 - Uncharacterized protein - Photorhabdus temperata subsp. temperata M1021 - 3 TMS

Putative holin of 126 aas and 2 TMSs
Example: Putative holin of E. coli [Proteobacteria]
Protein: S1GB50 - Inner membrane protein - Escherichia coli KTE96 - 2 TMS

Putative holin of 143 aas and 3 TMSs
Example: Putative holin of Mycobacterium abscessus [Actinobacteria]
Protein: I8GTD0 - Uncharacterized protein - Mycobacterium abscessus subsp. bolletii 1S-152-0914 - 3 TMS

Putative holin of 105 aas and 4 TMSs
Example: Putative holin of Staphylococcus pasteuri [Firmicutes]
Protein: U5UP25 - Uncharacterized protein - Staphylococcus pasteuri SP1 - 4 TMS

Uncharacterized protein of 105 aas and 4 TMSs
Example: UP of Macrococcus caseolyticus [Firmicutes]
Protein: B9E9H7 - Uncharacterized protein - Macrococcus caseolyticus (strain JCSC5402) - 4 TMS

The entry described above is The Brachyspira holin (B-Hol) Family (TC 1.E.55).